Organism: Homo sapiens
Source: TFcensus, tissue

Members (39):
AR, CUX1, ELF1, ESR1, GATA2, GATA3, GRHL2, HES1, HOXA10, HOXA9, HOXB13, ID1, ID3, JUN, KLF5, LEF1, MAF, MAFF, MEIS2, MZF1, NFIB, NKX3-1, PHF20, PLAGL1, SNAI2, SOX4, SOX9, SPDEF, TBX3, TCF7L2, VEZF1, XBP1, ZBTB16, ZBTB20, ZFHX3, ZFP36L2, ZNF395, ZNF532, ZNF652

Category: prostate